Arginine N-succinyltransferase (astA, PA0897)

Organism: Pseudomonas aeruginosa PAO1
General function: Involved in arginine N-succinyltransferase activity
Specific function: Catalyzes the transfer of succinyl-CoA to arginine to produce N(2)-succinylarginine

Pathways:
Arginine and proline metabolism (pae00330)

Gene Ontology:
Function: acyltransferase activity; arginine N-succinyltransferase activity; catalytic activity; N-acyltransferase activity; N-succinyltransferase activity; transferase activity; transferase activity, transferring acyl groups; transferase activity, transferring acyl groups other than amino-acyl groups
Process: arginine catabolic process; arginine metabolic process; cellular amino acid and derivative metabolic process; cellular amino acid metabolic process; cellular metabolic process; glutamine family amino acid metabolic process; metabolic process